ACTR2: pathway-derived functional interactions
Reactome functional interaction network. Organism: Homo sapiens.

- ACTR2 is acted on by [activation, same complex, shared input] ABI1, BRK1, CYFIP2, NCK1, NCKAP1, WASF2, WASL.
- ACTR2 is acted on by [activation] ABI2, GAB1, NCK2, PDGFB, PDGFRB, WASF1.
- ACTR2 is acted on by [catalysis, same complex, shared input] MYO10, RAC1.
- ACTR2 is acted on by [catalysis] ADAM17, MMP1, MMP13, MMP14, MMP15, MMP16, MMP19, MMP2, MMP20, MMP21, MMP23B, MMP24, MMP25, MMP27, MMP7, MMP8, MMP9, RHOG, RHOJ, RHOQ.
- ACTR2 is acted on by [expression control] PAX5, PBX3.
- ACTR2 is functionally linked, without direction, to [same complex, shared input] AAK1, ACTB, ACTG1, ADRB2, AGFG1, AMPH, AP2A1, AP2A2, AP2B1, AP2M1, AP2S1, APOB, AREG, ARRB1, ARRB2, AVP, AVPR2, BAIAP2, BIN1, BTC, CBL, CD3D, CD3G, CD4, CDC42, CFTR, CHRM2, CLTA, CLTB, CLTC, CLTCL1, CTTN, CYFIP1, DAB2, DNAJC6, DNM2, DVL2, EGF, EGFR, EPGN, EPN1, EPN2, EPS15, EPS15L1, EREG, FNBP1, FNBP1L, FZD4, GAK, GAPVD1, GRB2, HBEGF, HEL-S-275, HGS, HIP1, HIP1R, HSPA8, HTT, IGF2R, IL7R, ITSN1, KIAA0319, LDLR, LDLRAP1, LRP2, M6PR, MYH2, MYO1C, NCKAP1L, NCKIPSD, NECAP1, OCRL, PACSIN2, PICALM, RAB5A, REPS1, REPS2, RPS27A, SCARB2, SGIP1, SH3GL2, SH3KBP1, SLC18A3, SLC2A8, SNX9, STAM, STAM2, STON2, SYNJ1, SYNJ2, SYT1, SYT2, SYT9, TF, TFRC, TGFA, TGOLN2, TRIP10, UBA52, UBB, UBC, VAMP2, VAMP3, VAMP4, VAMP7, VAMP8, WAS, WIPF1, WIPF2, WIPF3, WNT5A.
- ACTR2 is functionally linked, without direction, to [same complex] ACTR3, ARPC1A, ARPC1B, ARPC2, ARPC3, ARPC4, ARPC5, ARPC5L, CDH1, CDH3, CTNNA1, CTNNA2, CTNNB1, JUP.
- ACTR2 is functionally linked, without direction, to [shared input] CD247, FCGR1A, FCGR2A, FCGR3A, IGHG1, IGHG2, IGHG3, IGHG4, IGHV, IGHV1-2, IGHV1-46, IGHV1-69, IGHV2-5, IGHV2-70, IGHV3-11, IGHV3-13, IGHV3-23, IGHV3-30, IGHV3-33, IGHV3-48, IGHV3-53, IGHV3-7, IGHV3-9, IGHV4-34, IGHV4-39, IGHV4-59, IGHV7-81, IGKC, IGKV1-12, IGKV1-16, IGKV1-17, IGKV1-33, IGKV1-39, IGKV1-5, IGKV1D-12, IGKV1D-16, IGKV2-29, IGKV2-30, IGKV2D-28, IGKV2D-30, IGKV2D-40, IGKV3-11, IGKV3-15, IGKV3-20, IGKV3D-20, IGKV4-1, IGKV5-2, IGLC1, IGLC2, IGLC3, IGLC6, IGLC7, IGLV, IGLV1-40, IGLV1-44, IGLV1-47, IGLV1-51, IGLV2-11, IGLV2-14, IGLV2-23, IGLV2-8, IGLV3-1, IGLV3-19, IGLV3-21, IGLV3-25, IGLV3-27, IGLV6-57, IGLV7-43, V1-11, V1-13, V1-16, V1-20, V1-3, V1-5, V1-7, V1-9, V2-11, V2-15, V2-17, V2-19, V2-8, V3-2, V3-3, V3-4, V4-1, V4-2, V4-6, V5-1, V5-4, V5-6.